Pathway figure: Hypothesized model linking functional and temporal hierarchies of molecular responses to fluctuating thermal cues during TSD
Paper: Post-Transcriptional Mechanisms Respond Rapidly to Ecologically Relevant Thermal Fluctuations During Temperature-Dependent Sex Determination. Samantha L Bock, et al. Integr Org Biol. 2020;2(1):obaa033. PMC7715621, Fig. 6
Possible Homo sapiens genes, matched automatically to the figure's text: TYRP1, KDM6B, JARID2

Caption: Hypothesized model linking functional and temporal hierarchies of molecular responses to fluctuating thermal cues during TSD. Temperature is initially transduced into a biological signal via one or more thermo-sensory mechanisms. Possible mechanisms include TRP channels which alter intracellular calcium levels, HSPs, CIRBP, RNA thermosensors, or CLK4 which phosphorylate serine arginine-rich proteins with roles in alternative splicing. Upstream epigenetic regulators, JARID2 and KDM6B, are proximate targets of this cellular thermo-sensory mechanism and their transcription and post-transcriptional regulation respond rapidly to thermal fluctuations as a result (1) In particular, transcript abundance of JARID2 and KDM6B increases in the bipotential gonad following exposure to transient female-promoting thermal signals. Intron–retention in JARID2 also responds rapidly to temperature potentially leading to the generation of a truncated protein with altered function or sequestration of “sentinel RNAs” in the nucleus that are later spliced and translated. Once translated, JARID2 and KDM6B influence H3K27me3 marks at the promoters of genes associated with the male and female pathway resulting in incremental changes to the chromatin landscape (2) in response to temperature. Over time, the repressive H3K27me3 mark accumulates at the promoters of genes involved in the male-pathway via the actions of JARID2 in complex with PRC2, while genes involved in the female-pathway progressively lose H3K27me3 at their promoters via actions of KDM6B. As a result, expression of genes involved in the female-pathway increases gradually (3) until reaching a threshold (asterisks) for sexual fate commitment. ( References: 1; 2; 3; 4; 5; 6; 7; 8; 9 ).
